Reaction: diphosphate (MNXM11) + (+)-delta-amorphene (MNXM13436) = (2E,6E)-farnesyl diphosphate (MNXM1363833)
Mass and charge balanced.
Compounds:
- diphosphate (MNXM11; chebi:33019), HO7P2, charge -3, SMILES [H]OP(=O)([O-])OP(=O)([O-])[O-]
- (+)-delta-amorphene (MNXM13436; metacycM:CPD-8793), C15H24, charge 0, SMILES CC1=C[C@H]2C(=C(C)CC[C@H]2C(C)C)CC1
- (2E,6E)-farnesyl diphosphate (MNXM1363833; chebi:175763), C15H25O7P2, charge -3, SMILES CC(C)=CCC/C(C)=C/CC/C(C)=C/COP(=O)([O-])OP(=O)([O-])[O-]

The same reaction in each source database:
- MetaCyc: (2E,6E)-farnesyl diphosphate => (+)-delta-amorphene + diphosphate
- ModelSEED: Farnesyldiphosphate = PPi + H+ + (+)-delta-amorphene

Names: RXN-8594.c
EC numbers: 4.2.3; 4.2.3.-
Source identifiers: MetaCyc RXN-8594, ModelSEED rxn25021
MetaNetX MNXR122390
